Jerby2010_Liver_Metabolism (BioModels MODEL1009150002): Pentose Phosphate Pathway
Organism: an unnamed organism
16 reactions and 17 genes.

- D-Glucose 6-phosphate + NADP+ <-> 6-phospho-D-glucono-1,5-lactone + H+ + NADPH in the endoplasmic_reticulum. glucose 6-phosphate dehydrogenase, endoplasmic reticulum, encoded by 9563.1.
- D-Glucose 6-phosphate + NAD+ <-> 6-phospho-D-glucono-1,5-lactone + H+ + NADH in the endoplasmic_reticulum. glucose-6-phosphate dehydrogenase, endoplasmic reticulum, encoded by 9563.1.
- ATP + D-Ribose -> ADP + H+ + alpha-D-Ribose 5-phosphate in the cytoplasm. ribokinase (EC 2.7.1.15), encoded by 64080.1.
- ATP + alpha-D-Ribose 5-phosphate <-> AMP + H+ + 5-Phospho-alpha-D-ribose 1-diphosphate in the cytoplasm. phosphoribosylpyrophosphate synthetase (EC 2.7.6.1), encoded by (221823.2) or (5631.1) or (221823.1) or (5634.1).
- alpha-D-Ribose 5-phosphate + D-Xylulose 5-phosphate <-> Glyceraldehyde 3-phosphate + Sedoheptulose 7-phosphate in the cytoplasm. transketolase (EC 2.2.1.1), encoded by (7086.1) or (84076.1) or (8277.1).
- Glyceraldehyde 3-phosphate + Sedoheptulose 7-phosphate <-> D-Erythrose 4-phosphate + D-Fructose 6-phosphate in the cytoplasm. transaldolase (EC 2.2.1.2), encoded by 6888.1.
- D-Erythrose 4-phosphate + D-Xylulose 5-phosphate <-> D-Fructose 6-phosphate + Glyceraldehyde 3-phosphate in the cytoplasm. transketolase (EC 2.2.1.1), encoded by (7086.1) or (84076.1) or (8277.1).
- alpha-D-Ribose 1-phosphate <-> alpha-D-Ribose 5-phosphate in the cytoplasm. phosphopentomutase (EC 5.4.2, 5.4.2.2, 5.4.2.7), encoded by 5236.1.
- alpha-D-Ribose 5-phosphate <-> D-Ribulose 5-phosphate in the cytoplasm. ribose-5-phosphate isomerase (EC 5.3.1.6), encoded by 22934.1.
- D-Ribulose 5-phosphate <-> D-Xylulose 5-phosphate in the cytoplasm. ribulose 5-phosphate 3-epimerase (EC 5.1.3.1), encoded by (6120.1) or (6120.2).
- ATP + Deoxyribose -> 2-Deoxy-D-ribose 5-phosphate + ADP + H+ in the cytoplasm. Deoxyribokinase (EC 2.7.1.15), encoded by 64080.1.
- 2-Deoxy-D-ribose 5-phosphate -> Acetaldehyde + Glyceraldehyde 3-phosphate in the cytoplasm. deoxyribose-phosphate aldolase (EC 4.1.2.4), no gene assigned.
- D-Glucose 6-phosphate + NADP+ <-> 6-phospho-D-glucono-1,5-lactone + H+ + NADPH in the cytoplasm. glucose 6-phosphate dehydrogenase (EC 1.1.1.363, 1.1.1.49), encoded by 2539.1.
- 6-phospho-D-glucono-1,5-lactone + H2O -> 6-Phospho-D-gluconate + H+ in the cytoplasm. 6-phosphogluconolactonase (EC 3.1.1.31), encoded by 25796.1.
- 6-Phospho-D-gluconate + NADP+ -> CO2 + NADPH + D-Ribulose 5-phosphate in the cytoplasm. phosphogluconate dehydrogenase (EC 1.1.1.351, 1.1.1.44), encoded by 5226.1.
- D-Glucose 6-phosphate + NAD+ -> 6-phospho-D-glucono-1,5-lactone + H+ + NADH in the endoplasmic_reticulum. glucose-6-phosphate dehydrogenase, endoplasmic reticulum (EC 1.1.1.363, 1.1.1.388), encoded by 9563.1.

Genes: 5226.1, 9563.1, 6888.1, 64080.1, 7086.1, 84076.1, 8277.1, 221823.2, 5631.1, 221823.1, 5634.1, 6120.1, 6120.2, 5236.1, 22934.1, 2539.1, 25796.1